methyl (1-(5-fluoropentyl)-1H-indazole-3-carbonyl)valinate
Rattus norvegicus, Comparative Toxicogenomics Database, MeSH C000614253

Effects on cell and tissue processes:
- methyl (1-(5-fluoropentyl)-1H-indazole-3-carbonyl)valinate results in decreased heat dissipation, in Body Regions (PMID 27421060)
- Rimonabant inhibits the reaction [methyl (1-(5-fluoropentyl)-1H-indazole-3-carbonyl)valinate results in decreased heat dissipation], in Body Regions (PMID 27421060)
- methyl (1-(5-fluoropentyl)-1H-indazole-3-carbonyl)valinate affects regulation of heart rate, in Heart (PMID 27421060)
